Olfr132 (MGI:MGI:2177515)
Organism: Mus musculus
Type: Gene Ontology causal activity model

Annotated activities:
- Or2h15 acts causally upstream of or within sensory perception of smell [sequence alignment: PMID 14611657]
- Or2h15 acts causally upstream of or within G protein-coupled receptor signaling pathway [sequence alignment: PMID 14611657]
- Or2h15 has olfactory receptor activity [sequence alignment: PMID 14611657]
Other statements:
- Or2h15 (located in membrane) [sequence alignment: PMID 14611657]